The underlying mechanism of the antitumor effect of QE
Quercetin shows anti‐tumor effect in hepatocellular carcinoma LM3 cells by abrogating JAK2/STAT3 signaling pathway. Liwei Wu, et al. Cancer Med. 2019 Aug;8(10):4806-4820. PMC6712453, F6

Possible Homo sapiens genes, matched automatically to the figure's text: JAK2, STAT3, IL6
